A biochemical reaction

Equation:
ent-8alpha-Hydroxylabd-13-en-15-yl diphosphate <=> ent-13-epi-Manoyl oxide + Diphosphate

Compounds:
- Diphosphate (C00013, H4P2O7)
- ent-8alpha-Hydroxylabd-13-en-15-yl diphosphate (C21656, C20H38O8P2)
- ent-13-epi-Manoyl oxide (C21714, C20H34O)

Pathways:
- Diterpenoid biosynthesis (map00904)
- Biosynthesis of secondary metabolites (map01110)

The reaction described above: ent-8alpha-hydroxylabd-13-en-15-yl-diphosphate diphosphate-lyase (cyclizing, ent-13-epi-manoyl-oxide-forming)
KEGG reaction R11851

Enzymes:
- ent-13-epi-manoyl oxide synthase (EC 4.2.3.186)

Orthologs:
- ent-13-epi-manoyl oxide synthase (KSL2, K22947)

Cross-references:
- RHEA: 18724
